Pathway figure: Microtubules as Major Regulators of Endothelial Function: Implication for Lung Injury
Paper: Microtubules as Major Regulators of Endothelial Function: Implication for Lung Injury. Pratap Karki, et al. Front Physiol. 2021;12:758313. PMC8582326, F2
Text mining of the figure suggests these Homo sapiens genes: RHO, HDAC6, CLASP2
Text mining of the figure suggests these Mus musculus genes: Rho, Hdac6, Clasp2

Caption: MT-mediated regulation of endothelial barrier function during ALI/ARDS. An excessive ROS production in response to injurious stimuli activates HDAC6 by phosphorylation. In turn, activated HDAC6 deacetylates tubulin causing the destabilization of MT and release of Rho-specific GEF-H1. The activation of Rho signaling pathway induces cytoskeletal remodeling with increased actomyosin contractility and stress fibers formation that leads to an increase in endothelial permeability, a trigger for ALI and ARDS. Anti-oxidants and inhibition of Rho as well as HDAC6 presents points of potential therapeutic interventions to prevent endothelial dysfunction-derived lung injuries. Dephosphorylation of stathmin by thrombin also contributes to MT destabilization and subsequent endothelial dysfunction. Conversely, the formation of a protein complex between SOCS and MT plus-end-tracking proteins CLIP-170 and CLASP2 exerts anti-inflammatory effects on EC.
